Type: protein
Organism: Homo sapiens

Curated causal relations that act on it:
DDR1 (Epithelial discoidin domain-containing receptor 1) increases the expression of [this protein] by transcriptional regulation (indirect).
  Evidence (PMID 34237033; Homo sapiens, MDA-Panc-28 cell): We demonstrate that collagen-induced DDR1 activation in cancer cells is a major stimulus for [this protein] production, resulting in the recruitment of tumor-associated neutrophils (TANs), the formation of neutrophil extracellular traps (NETs), and subsequent cancer cell invasion and metastasis.

Regulated entity: CXCL5
Identifier: P42830
Protein name: C-X-C motif chemokine 5